A biosynthetic gene cluster
Organism: Streptomyces atrovirens strain LQ13 (NCBI taxon 285556)
Biosynthetic class: NRPS
Locus: MZ209415.1. Evidence linking the locus to the compound: In vitro expression [doi:10.1021/acs.orglett.9b00618]; Knock-out studies [doi:10.1021/acs.orglett.9b00618]
Annotation: completeness unknown, quality questionable.

References: doi:10.1021/acs.orglett.9b00618

This cluster makes atrovimycin (MIBiG BGC0003313).

Compounds
atrovimycin: C65H90N10O20, 1330.6333 Da; SMILES C/C=C/[C@H](O)[C@H](O)C1=CC=CC=C1/C=C/C(=O)N[C@@H]1C(=O)N[C@@H](CO)C(=O)N[C@H](CC(C)C)C(=O)N[C@@H]([C@H](O)C2=CC=CC=C2)C(=O)N[C@@H](CO)C(=O)N[C@H]([C@@H](C)O)C(=O)N[C@H](CO)C(=O)N[C@H](C2=CC=C(O)C=C2)C(=O)N[C@@H](C(C)C)C(=O)N[C@H](CC(C)C)C(=O)O[C@H]1C; bioactivity: Antifungal, Antibiotic (antibacterial); structure evidence: Mass spectrometry [doi:10.1021/acs.orglett.9b00618]; NMR [doi:10.1021/acs.orglett.9b00618]; MS/MS [doi:10.1021/acs.orglett.9b00618]; Chemical derivatisation [doi:10.1021/acs.orglett.9b00618]; database ids npatlas:NPA026766